Relations of Homo sapiens GTSF1 in Comparative Toxicogenomics Database, through Pathway Commons
Pathway Commons computed the links between genes from records about chemicals. Many just mean that two genes share a chemical or a treatment in the cited papers.

GTSF1 has its expression controlled by NOG [PMID 27188386].
GTSF1 is affected by 2-methylcholine [PMID 21179406]; benzo[a]pyrene [PMID 27901495]; dorsomorphin [PMID 27188386]; entinostat [PMID 27188386]; valproic acid [PMID 15901671, 23179753, 24383497, 25064622, 25192806, 25979313 and 4 more].